One subsystem of OptFlux repository model iCM925, a genome-scale metabolic model of an organism that the file does not name: 4 reactions and 6 genes.

- 2hb + nad <=> 2obut + h + nadh in the cytoplasm. 2 HydroxybutyrateNAD oxidoreductase (EC 1.1.1.27), encoded by Cbei_2789 or Cbei_4903.
- 2obut + coa => for + ppcoa in the cytoplasm. 2-Oxobutanoate formate lyase (EC 2.3.1, 2.3.1.54), encoded by Cbei_1011 or Cbei_4061.
- pi + ppcoa => coa + ppap in the cytoplasm. Phosphate acetyltransferase (EC 2.3.1.222, 2.3.1.8), encoded by Cbei_1164.
- atp + ppa <=> adp + ppap in the cytoplasm. PPAK, encoded by Cbei_1165.

Genes: Cbei_2789, Cbei_4903, Cbei_1011, Cbei_4061, Cbei_1165, Cbei_1164

Subsystem: Propanoate metabolism